Reaction: 2-Lysophosphatidylcholines (MNXM1108005) = 2-Acylglycero-Phosphocholines (MNXM478419)
Not balanced or not checked.
Compounds:
- 2-Lysophosphatidylcholines (MNXM1108005; seedM:cpd21879), C9H19NO7P*, charge 0, SMILES [*]C(=O)OC[C@@H](O)COP(=O)([O-])OCC[N+](C)(C)C
- 2-Acylglycero-Phosphocholines (MNXM478419; seedM:cpd21856), C9H19NO7P*, charge 0, SMILES [*]C(=O)O[C@H](CO)COP(=O)([O-])OCC[N+](C)(C)C

The same reaction in each source database:
- ModelSEED: 2-Acylglycero-Phosphocholines = 2-Lysophosphatidylcholines

Names: lysolecithin migratase; LYSOLECITHIN-ACYLMUTASE-RXN.c; lysolecithin 2,3-acylmutase; lysolecithin acylmutase
EC numbers: 5.4.1.1 (lysolecithin acylmutase)
Source identifiers: ModelSEED rxn20062
MetaNetX MNXR175552
